Gene cluster studied by experiment.
Organism: Bacteroides fragilis
Genome: NC_016776.1, 4110041-4125220
Loci: BF638R_3472-BF638R_3487
Evidence: sequence homology analysis, microscopy
PMID: 20829291

Genes in order:

BF638R_RS16650, 1-717 (-)
BF638R_RS16655 (rfbC), 714-1256 (-)
BF638R_RS16660 (rfbA), 1253-2140 (-)
BF638R_RS16665, 2154-2933 (-): CAZyme, GT2 + GT2_Glycos_transf_2
BF638R_RS16670, 2894-3622 (-): CAZyme, GT2 + GT2_Glycos_transf_2
BF638R_RS16675, 3619-4662 (-)
BF638R_RS16680, 4673-5785 (-)
BF638R_RS16685, 5849-6607 (-): CAZyme, GT2 + GT2_Glycos_transf_2
BF638R_RS16690, 6658-7566 (-): CAZyme, GT2 + GT2_Glycos_transf_2
BF638R_RS16695, 7580-8908 (-)
BF638R_RS16700, 8908-9918 (-)
BF638R_RS16705, 9921-10820 (-)
BF638R_RS16710 (rfbG), 10822-11901 (-)
BF638R_RS16715 (rfbF), 11907-12683 (-)
BF638R_RS16720 (rfbH), 12721-14064 (-): signal transduction protein, Aminotran_1_2
BF638R_RS16725, 14083-15180 (-): transporter, TC 9.B.146.1.4

Name of this entry: capsule polysaccharide biosynthesis locus of Bacteroides fragilis (PUL0496).